CST3 (cystatin C)
Signalling relations curated in SPIKE. Organism: Homo sapiens.

- Interacts with: PDZD2 (IP) [PMID 16713569]; CTSB (IP) [PMID 16713569]; CTSS (IP) [PMID 16713569]; ATXN1 (IP) [PMID 16713569]; C4A (IP) [PMID 16713569]